Pathway figure: Cell surface and endosomal signaling pathway of TLRs
Paper: Regulation of Toll-Like Receptor (TLR) Signaling Pathway by Polyphenols in the Treatment of Age-Linked Neurodegenerative Diseases: Focus on TLR4 Signaling. Shofiul Azam, et al. Front Immunol. 2019;10:1000. PMC6522942, F1
Candidate Homo sapiens genes, from OCR of the figure and alias matching: TLR1, TLR2, TLR5, TLR4, MYD88, TRAF6, TLR8, TLR7, IRF7, IRF3, TLR9, TRAF3, JUN, FOS, TLR3

Caption: Cell surface and endosomal signaling pathway of TLRs. TLR4, TLR5, and heterodimers TLR1/2 and TLR2/6 sense bacterial invasion and initiate intracellular TLR-signaling pathway. Following the activation, each of them recruits several adaptors in the cytoplasm and activate MyD88-downstream. That means the activation of IRAK4 and phosphoryl IRAK1 that then bind to TRAF6 (not shown). TRAF6 then recruit MKK4 and IKKα/β pathway, where MKK4 initiate JNK and activate c-FOS and JUN, and push into the nucleus. While IKKα/β activates NFκB and its pro-inflammatory subunits and moves into the nucleus, similarly, endosomal TLRs (TLR3, 7–9) triggers the NFκB and MAPK pathways via involving MyD88 and IRAK4. Additionally, TLR3, MyD88 independently, recruit TRIF-pathway leading to the phosphorylation and dimerization of IRF7. Both, surface and endosomal pathway ultimately result in a production of type I interferon and release of proinflammatory cytokines. MyD88, myeloid Differentiation primary response 88; IRAK4, interleukin-1 receptor-associated kinase-4; TRAF6, TNF receptor-associated factor-6; MKK4, mitogen-activated protein kinase kinase-4; IKKα/β, IκK kinase; JNK, c-Jun N-terminal kinase; TIRF, TIR-domain-containing adapter-inducing interferon-β; IRF3/7, interferon regulatory factor-3/7.
